Organism: Caenorhabditis elegans
Source: iPTMnet
Note: the organism is that of the substrates

Substrates (phosphorylation sites) (1):
- skn-1 (BZIP domain-containing protein;Protein skinhead-1): S164 (UniProt); S430 (UniProt); PMID 16166371

Enzyme: pmk-1
